Organism: Pseudomonas aeruginosa PAO1
Location: Unknown
Specific function: protein binding

Gene Ontology
Function: protein binding

Protein: hypothetical protein (PA3978)